Hypothetical roles for LAB-dependent positive signaling
LAB/NTAL/Lat2: a force to be reckoned with in all leukocytes?. Selinda J. Orr, et al. J Leukoc Biol. 2011 Jan;89(1):11-19. PMC3004523, F2

Engagement of FcεRI (shown) or other receptors, such as FcγRI, BCR, and TREM-1/2, results in activation of various tyrosine kinases, such as Fyn, Lyn, and/or Syk, leading to phosphorylation of LAB, which can then recruit the Grb2-Sos complex, resulting in Ras-MAPK activation and IL-3 production, which promotes survival. Phosphorylated LAB may also recruit a Grb2-PLCγ complex, resulting in partial Ca2+ responses. Lastly, phospho-LAB may be involved in the LAT-independent Fyn-Gab2-PI3K pathway described previously, resulting in PKC activation and degranulation. It is through this pathway that the direct phosphorylation of LAB by KIT may potentiate FcεRI-derived signals. ?, Unknowns in these pathways.

Candidate Homo sapiens genes, from OCR of the figure and alias matching: KIT, FYN, SYK, LYN, GRB2, GAB2, IL3
